EPM2AIP1 (Homo sapiens): relations recorded in Comparative Toxicogenomics Database
This database curates links between chemicals and genes. Its gene-to-gene pairs are inferred by rule, often only because both genes are linked to the same chemical, so the cited papers may not show a direct effect.

EPM2AIP1 has its expression controlled by FGF2 [PMID 37664457]; NOG [PMID 27188386].
EPM2AIP1 is affected by (-)-epigallocatechin 3-gallate [PMID 22079256]; 2,2',4,4'-Tetrabromodiphenyl ether [PMID 31675489]; 2,4,6-tribromophenol [PMID 31675489]; 2,4-dibromophenyl 2,4,6-tribromophenyl ether [PMID 31675489]; 2-methylcholine [PMID 21179406]; Arsenic [PMID 25304211]; CGP 52608 [PMID 28238834]; Resveratrol [PMID 23557933]; Vincristine [PMID 23649840]; aristolochic acid A [PMID 33212167]; avobenzone [PMID 31016361]; benzo[a]pyrene [PMID 27901495]; bisphenol A [PMID 31675489]; butanal [PMID 26079696]; cadmium atom [PMID 35301059]; camptothecin [PMID 17374387]; copper(II) sulfate [PMID 19549813]; cyclosporin A [PMID 25562108]; daunorubicin [PMID 17374387]; decabromodiphenyl ether [PMID 31675489]; dorsomorphin [PMID 27188386]; ethanol [PMID 29432896]; etoposide [PMID 17374387]; leflunomide [PMID 28988120]; methylmercury chloride [PMID 28001369].
EPM2AIP1 is affected by nickel sulfate [PMID 22714537]; paracetamol [PMID 21420995, 33387578]; pentanal [PMID 26079696]; perfluorooctane-1-sulfonic acid [PMID 27153767]; phenobarbital [PMID 19159669]; potassium chromate [PMID 22079256]; potassium dichromate [PMID 23718831]; sunitinib [PMID 31533062]; temozolomide [PMID 31758290]; urethane [PMID 28818685]; valproic acid [PMID 23179753, 24383497, 25979313, 26272509, 27188386, 28001369].
EPM2AIP1 is in a complex with RORA.